legumain
EC 3.4.22.34
Class: Hydrolases > Acting on peptide bonds (peptidases) > Cysteine endopeptidases
Also called: asparaginyl endopeptidase; citvac; proteinase B (ambiguous); hemoglobinase (ambiguous); PRSC1 gene product (Homo sapiens); vicilin peptidohydrolase; bean endopeptidase

Reaction
- Hydrolysis of proteins and small molecule substrates at -Asn!Xaa- bonds

Comment
- Best known from legume seeds, the trematode Schistosoma mansoni and mammalian lysosomes. Not inhibited by compound E-64. Type example of peptidase family C13

Orthologs
- legumain (LGMN, K01369): human LGMN; Arabidopsis BETA-VPE, ALPHA-VPE, DELTA-VPE, GAMMA-VPE

History
- EC 3.4.22.34 created 1992, modified 2000

References
- Hara-Nishimura and I. Asparaginyl endopeptidase. In: Barrett, A.J., Rawlings, N.D. and Woessner, J.F. (Eds.), Handbook of Proteolytic Enzymes, Academic Press, London, 1998, p. 746-749.
- Dalton et al. Schistosome legumain. In: Barrett, A.J., Rawlings, N.D. and Woessner, J.F. (Eds.), Handbook of Proteolytic Enzymes, Academic Press, London, 1998, p. 749-754.
- Chen JM et al. Identification of the active site of legumain links it to caspases, clostripain and gingipains in a new clan of cysteine endopeptidases. FEBS Lett 441:361-5 (1998) PMID:9891971
